Weather event contributes abnormal foraging leading to colony loss/failure
Adverse outcome pathway 182, AOP-Wiki. Short name: Weather to abnormal foraging to colony loss/failure

Events in order:
1. Key event: Abnormal, Foraging activity and behavior [individual level]
2. Key event: Weakened, Colony [population level]
3. Adverse outcome: Death/Failure, Colony [population level]

Causal links:
- Abnormal, Foraging activity and behavior leads to Weakened, Colony (adjacent)
- Weakened, Colony leads to Death/Failure, Colony (adjacent)